# Gdf6
Organism: Mus musculus
Protein name: Growth/differentiation factor 6

Receptors in cell-cell communication lists:
Bmpr1a (Bone morphogenetic protein receptor type-1A): listed by Baccin 2020, Cain 2020, CellTalkDB, ConnectomeDB2025, NicheNet v1, OmniPath ligrecextra, Skelly 2018, Yuzwa 2016; inferred from the human pair; stimulation; Cytokine; secreted ligand; curators' verdict: not expressed; PMID 23527555, 16049014, 21702718, 9525338
Bmpr1b (Bone morphogenetic protein receptor type-1B): listed by Baccin 2020, Cain 2020, CellTalkDB, ConnectomeDB2025, NicheNet v1, OmniPath ligrecextra, Skelly 2018, Yuzwa 2016; inferred from the human pair; predicted; Cytokine; secreted ligand; curators' verdict: not expressed; PMID 9525338, 16049014, 21702718
Bmpr2 (Bone morphogenetic protein receptor type-2): listed by Baccin 2020, Cain 2020, CellTalkDB, ConnectomeDB2025, NicheNet v1, OmniPath ligrecextra, Skelly 2018, Yuzwa 2016; inferred from the human pair; stimulation; Cytokine; secreted ligand; curators' verdict: not expressed; PMID 23527555, 16049014, 21702718, 9525338, 16446785, 23331499, 18988627
Acvr2a (Activin receptor type-2A): listed by CellTalkDB, ConnectomeDB2025; inferred from the human pair; PMID 23527555, 16049014, 21702718
Bmpr1a+Bmpr2: listed by CellChatDB v2, LIANA mouse consensus; BMP signalling; secreted signaling; KEGG: mmu04350; PMID 26893264
Bmpr1b+Bmpr2: listed by CellChatDB v2, LIANA mouse consensus; BMP signalling; secreted signaling; KEGG: mmu04350; PMID 26893264
Acvr2a+Bmpr1a: listed by LIANA mouse consensus
Acvr2a+Bmpr1b: listed by LIANA mouse consensus
Acvr2b (Activin receptor type-2B): listed by ConnectomeDB2025; inferred from the human pair; PMID 21702718
Acvr2b+Bmpr1a: listed by LIANA mouse consensus
Acvr2b+Bmpr1b: listed by LIANA mouse consensus
Bmpr1a+Acvr2a: listed by CellChatDB v2; BMP signalling; secreted signaling; KEGG: mmu04350; PMID 26893264
Bmpr1a+Acvr2b: listed by CellChatDB v2; BMP signalling; secreted signaling; KEGG: mmu04350; PMID 26893264
Bmpr1b+Acvr2a: listed by CellChatDB v2; BMP signalling; secreted signaling; KEGG: mmu04350; PMID 26893264
Bmpr1b+Acvr2b: listed by CellChatDB v2; BMP signalling; secreted signaling; KEGG: mmu04350; PMID 26893264